MNXR119915: alliin lyase

Reaction: 2-(hydroxysulfanyl)ethanol (MNXM13507) + 2-aminoprop-2-enoate (MNXM734499) = 2-hydroxyethiin (MNXM148629)
Mass and charge balanced.
EC numbers: 4.4.1.4 (alliin lyase)

The same reaction in each source database:
- MetaCyc RXN-16174: 2-hydroxyethiin => 2-(hydroxysulfanyl)ethanol + 2-aminoprop-2-enoate
- ModelSEED rxn46393: 2-hydroxyethiin = Dehydroalanine + 2-(hydroxysulfanyl)ethanol
